Organism: Homo sapiens
Source: UniProt tissue, tissue

Members (75):
1. ADGRE3, ARHGAP35, BTNL8, CCR3, CD200R1, CD300C, CD53, CD69, CD93, CEACAM6, CLC, CLEC4A, CPNE1, CPNE3, CTSG, CYBB, CYBC1, DAPK2, DEFA4, DMTF1, EGR1, FCGR2A, FCGR2B, FGR, FPR1, FPR2, GCA, GPR84, HCK, HRH4, IL15RA, ISG15, ITGAM, ITGB2, LCN2, LCP1, LILRA2, LPCAT3, LRRK2, LTA4H, MAPK13, MBOAT1, MBOAT2, MILR1, MMP8, MMP9, MOSPD2, MPEG1, NCF1, NCKAP1L
2. NFAM1, NLRP1, OXER1, PADI4, PGLYRP1, PLA2G4A, PLBD1, PRSS57, PRTN3, PSEN1, PTPN22, PTX4, RAB10, RASGRP2, RHEX, RNASE6, SIGLEC5, SPN, STX4, SYK, TAPBP, TASL, TCN1, TREM1, TRPM2

Category: Neutrophils